# [NiFe] hydrogenase diaphorase moiety small subunit
KEGG ortholog K18006
Symbol: hoxU
EC: 1.12.1.2

Functional classification
* KEGG Orthology (KO) > Not Included in Pathway or Brite > Unclassified: metabolism > Enzymes with EC numbers
* Enzymes > 1. Oxidoreductases > 1.12  Acting on hydrogen as donor > 1.12.1  With NAD+ or NADP+ as acceptor > 1.12.1.2  hydrogen dehydrogenase

Cross-references
* GO: 0047985

References
* Schneider K and Schlegel HG. Purification and properties of soluble hydrogenase from Alcaligenes eutrophus H 16. Biochim Biophys Acta 452:66-80 (1976) PMID:186126
* Schwartz E et al. Complete nucleotide sequence of pHG1: a Ralstonia eutropha H16 megaplasmid encoding key enzymes of H(2)-based ithoautotrophy and anaerobiosis. J Mol Biol 332:369-83 (2003) doi:10.1016/S0022-2836(03)00894-5
* Tran-Betcke A et al. Cloning and nucleotide sequences of the genes for the subunits of NAD-reducing hydrogenase of Alcaligenes eutrophus H16. J Bacteriol 172:2920-9 (1990) PMID:2188945
